Reaction: 1-9-hexadecenoyl-2-octadecanoyl-sn-glycerol-3-phosphate + CoA = octadecanoyl-CoA + 1-hexadec-9-enoyl-sn-glycerol 3-phosphate
Not balanced or not checked.

The same reaction in each source database:
- BiGG: Coenzyme A + 1-9-hexadecenoyl-2-octadecanoyl-sn-glycerol-3-phosphate = 1-hexadec-9-enoyl-sn-glycerol 3-phosphate + Octadecanoyl-coa

Names: 1-9-Hexadecenoyl-sn-glycerol-3-phosphate O-acyltransferase (C18:0) (CoA Substrate)

Source identifiers: BiGG AGPATCOA_HDE_STC_c
MetaNetX MNXR154477
